Gluconeogenesis in Rhodopseudomonas palustris (strain BisA53)

Class: Carbohydrate biosynthesis

Member: Phosphoenolpyruvate carboxykinase (ATP), gene pckA (RPE_0819), UniProt Q07TF9, EC 4.1.1.49
  oxaloacetate + ATP = phosphoenolpyruvate + ADP + CO2 [RHEA:18617]
  Cofactors: Mn(2+)
  Location: Cytoplasm
  Function: Involved in the gluconeogenesis. Catalyzes the conversion of oxaloacetate (OAA) to phosphoenolpyruvate (PEP) through direct phosphoryl transfer between the nucleoside triphosphate and OAA.
  Evidence for the pathway: by sequence model
Member: Triosephosphate isomerase, gene tpiA (RPE_2593), UniProt Q07NF3, EC 5.3.1.1
  D-glyceraldehyde 3-phosphate = dihydroxyacetone phosphate [RHEA:18585]
  Location: Cytoplasm
  Function: Involved in the gluconeogenesis. Catalyzes stereospecifically the conversion of dihydroxyacetone phosphate (DHAP) to D-glyceraldehyde-3-phosphate (G3P).
  Evidence for the pathway: by sequence model
